TunR2 regulon
Desulfovibrio vulgaris str. Miyazaki F, RegPrecise 3

Biological process: Molybdenum homeostasis; Metabolite transport
Regulator family: TunR
Regulator locus tag: DvMF_2813
Regulog: TunR2 - Desulfovibrionales
Regulator type: Transcription factor
Regulation mode: activator
Size: 2 genes in 2 operons
Method: comparative genomics reconstruction; positions are relative to the first gene's start codon

Regulated operons:
Operon DvMF_2812
  Sites: CAGGCATGAAAATAAAATAATCCGTGACAA at -213 (score 6.1); TTGACACGAAGATTATAAAAAACGTGTCAG at -157 (score 7.5)
  DvMF_2812: TSUP family transporter
Operon tunR2
  Sites: CTGACACGTTTTTTATAATCTTCGTGTCAA at -298 (score 5.8); TTGTCACGGATTATTTTATTTTCATGCCTG at -242 (score 4.6)
  tunR2 (DvMF_2813): Putative transcriptional regulator of molybdate/tungsten homeostasis, TunR family
